3-Hexaprenyl-4-hydroxybenzoate (cpd09429) in ModelSEED biochemistry

formula C37H53O3, charge -1, mass 545.0; SMILES CC(C)=CCC/C(C)=C/CC/C(C)=C/CC/C(C)=C/CC/C(C)=C/CC/C(C)=C/Cc1cc(C(=O)[O-])ccc1O; InChIKey LKMQQQABIGIHGL-LAAQXVIISA-M

Synonyms: 3-Hexaprenyl-4-hydroxybenzoic acid; 3-Octaprenyl-4-hydroxybenzoate (5 repeating units); 3-[(2E,6E,10E,14E,18E)-3,7,11,15,19,23-hexamethyltetracosa-2,6,10,14,18,22-hexaen-1-yl]-4-hydroxybenzoate; 4-hydroxy-3-all-trans-hexaprenylbenzoate; 4-hydroxy-3-hexaprenylbenzoate

KEGG C13425; MetaCyc 3-HEXAPRENYL-4-HYDROXYBENZOATE; ChEBI 84492; BiGG 3ophb_5

Formed in:
- 4-Hydroxybenzoate + all-trans-Hexaprenyl diphosphate => PPi + 3-Hexaprenyl-4-hydroxybenzoate (rxn03894, EC 2.5.1.-, 2.5.1.39)
- 3-Hexaprenyl-4-hydroxybenzoate [inside] <=> 3-Hexaprenyl-4-hydroxybenzoate [outside] (rxn13205)
Consumed in:
- O2 + 3-Hexaprenyl-4-hydroxybenzoate => 3-Hexaprenyl-4,5-dihydroxybenzoate (rxn04679)
- 0.5 O2 + 3-Hexaprenyl-4-hydroxybenzoate => 3-Hexaprenyl-4,5-dihydroxybenzoate (rxn13204)
- NADPH + O2 + H+ + 3-Hexaprenyl-4-hydroxybenzoate => H2O + NADP + 3-Hexaprenyl-4,5-dihydroxybenzoate (rxn26747, EC 1.14.13.-)
- O2 + 2 H+ + 3-Hexaprenyl-4-hydroxybenzoate + 2 Reduced-ferredoxins <=> H2O + 3-Hexaprenyl-4,5-dihydroxybenzoate + 2 Oxidized-ferredoxins (rxn42189, EC 1.14.15.M7)
- O2 + 2 H+ + 3-Hexaprenyl-4-hydroxybenzoate + 2 reduced [2Fe-2S]-[ferredoxin] <=> H2O + 3-Hexaprenyl-4,5-dihydroxybenzoate + 2 oxidized [2Fe-2S]-[ferredoxin] (rxn49343)
- H+ + 3-Hexaprenyl-4-hydroxybenzoate => CO2 + 2-Hexaprenylphenol (rxn51942)